MNXR100528: H7 phosphoethanolaminyl transferase, endoplasmic reticulum

Reaction: Diglyceride (MNXM162267) + {[PE-Man-],[PE-]Man},{PE-}Man-GlcN-acylPI (MNXM163609) = Phosphatidylethanolamine (MNXM162287) + (phosphoethanolaminyl-dimannosyl),(phosphoethanolaminyl)-mannosyl-glucosaminyl-acylphosphatidylinositol (H7) (MNXM162878)
Not balanced or not checked.

The same reaction in each source database:
- BiGG H7ET2er_cho (H7 phosphoethanolaminyl transferase, endoplasmic reticulum): Diglyceride + {[PE-Man-],[PE-]Man},{PE-}Man-GlcN-acylPI = (phosphoethanolaminyl-dimannosyl),(phosphoethanolaminyl)-mannosyl-glucosaminyl-acylphosphatidylinositol (H7) + Phosphatidylethanolamine
